Pathway figure: T-cell growth, cell surface organization, and the galectin glycoprotein lattice
Paper: T-cell growth, cell surface organization, and the galectin glycoprotein lattice. Ani Grigorian, et al. Immunol Rev. ;230(1):232-246. PMC3059806, F5
Possible Homo sapiens genes, matched automatically to the figure's text: TRA, TRD, TRG, TRB

Caption: The nutrient environment and/or growth signaling by TCR influences UDP-GlcNAc production by the hexosamine pathway, which in turn regulates N-glycan branching in the Golgi to control galectin-glycoprotein lattice strength. Subsequent changes in cell surface receptor membrane localization and concentration results in differential responses to external factors (eg. Growth factors, peptide-MHC) that signal to the nucleus.
